(S)-benzodiazepinedione + dimethylallyl diphosphate = (2S,3R,11S)-aszonalenin + diphosphate
Rhea reaction RHEA:73731

Left side:
- (S)-benzodiazepinedione [(3S)-3-(1H-Indol-3-ylmethyl)-3H-1,4-benzodiazepine-2,5-diol]: CHEBI:192693; formula C18H15N3O2, charge 0; SMILES O=C1N[C@@H](Cc2c[nH]c3ccccc23)C(=O)Nc2ccccc21
- dimethylallyl diphosphate [prenyl diphosphate(3−)]: CHEBI:57623; formula C5H9O7P2, charge -3; SMILES CC(C)=CCOP(=O)([O-])OP(=O)([O-])[O-]
Right side:
- (2S,3R,11S)-aszonalenin [(2S,3R,11S)-aszonalenin zwitterion]: CHEBI:192691; formula C23H23N3O2, charge 0; SMILES C=CC(C)(C)[C@@]12C[C@H]3C([O-])=[NH+]c4ccccc4C(=O)N3[C@@H]1Nc1ccccc12
- diphosphate [diphosphate(3−)]: CHEBI:33019; formula HO7P2, charge -3; SMILES O=P([O-])([O-])OP(=O)([O-])O
Reaction SMILES (left to right): O=C1N[C@@H](CC2=CNC3=CC=CC=C23)C(=O)NC2=CC=CC=C12.CC(C)=CCOP(=O)([O-])OP(=O)([O-])[O-]>>[H][C@@]12C[C@@]3(C(C)(C)C=C)C4=CC=CC=C4N[C@@]3([H])N1C(=O)C1=CC=CC=C1/[NH+]=C\2[O-].O=P([O-])([O-])OP(=O)([O-])O
Status: approved, chemically balanced.

Enzymes curated in Swiss-Prot (2 proteins, 2 organisms):
- Aspergillus fumigatus (Neosartorya fumigata): cdpNPT, Cyclic dipeptide prenyltransferase (D1D8L6; physiological direction left-to-right; experimental; PMID:19421461)
- Aspergillus fumigatus (strain ATCC MYA-4609 / CBS 101355 / FGSC A1100 / Af293) (Neosartorya fumigata): CdpNPT, Cyclic dipeptide prenyltransferase (Q4WB07; physiological direction left-to-right; experimental; PMID:19421461)

Literature: PMID:19421461
